Organism: Homo sapiens
Source: CORUM
Cell line: SHSY-5Y cells
Purification: gst pull down
Reference: PMID 15086532

Subunits (2):
- GPRASP1 (G protein-coupled receptor associated sorting protein 1): G-protein coupled receptor-associated sorting protein 1
- CHRM1 (cholinergic receptor muscarinic 1): Muscarinic acetylcholine receptor M1

Complex: CHRM1-GPRASP1 complex
GPCR-associated sorting proteins (GASPs) play an important role in the post-endocytic sorting of GPCRs. They mediate the degradation or recycling pathway, and regulate cell signaling transduction and other biological processes (PMID: 32952108).
Functions: G protein-coupled receptor signaling pathway; G protein-coupled acetylcholine receptor signaling pathway
